Quinate Degradation (MetaCyc pathway class)

ModelSEED biochemistry holds 13 reactions in this class.

Broader classes: Aromatic Compound Degradation; Degradation/Utilization/Assimilation

Pathways whose reactions all fall in this class (2):
- quinate degradation I (11 reactions)
- quinate degradation II (4 reactions)